Model showing the effects of the RelA T505A mutation
A RelA(p65) Thr505 phospho-site mutation reveals an important mechanism regulating NF-κB-dependent liver regeneration and cancer. A Moles, et al. Oncogene. 2016 Sep 1;35(35):4623-4632. PMC4862573, F7

Model showing the effects of the RelA T505A mutation. In WT mice, tissue damage and hepatocyte loss leads to compensatory wound healing and cell proliferation. We propose that, as a consequence of this, DNA replication stress will lead to checkpoint kinase activation and Chk1-mediated phosphorylation of RelA at Thr505 (although other kinases could also perform this role). This in turn results in suppression/modulation of RelA transcriptional activity. However, in RelA T505A mice this pathway is defective, meaning that RelA is not subject to checkpoint kinase regulation, leading to an enhanced proliferative response and other effects, resulting in earlier onset of hepatocellular carcinoma.

Possible Homo sapiens genes, matched automatically to the figure's text: CASP14, CHEK1, RELA
